# CNNM/HlyC Superfamily (Transporter Classification Database)

The CNNM and HlyC families share a homologous domain which consists of the entirety of the HlyC proteins and the hydrophilic parts of the Cyclin M (CNNM) Family proteins. The transmembrane domain is only present in the CNNM family. The CNNM family proteins may be active transporters, but they are currently listed under Class 1.A. This homologous domain is also found in some members of the CLC Family (2.A.49), the TerC Family (TC# 2.A.109) and the Peptidase M50 Family (9.B.149). The hydrophilic domain in the CNNM family members may be capable of ATP binding and could be the energizer for transport. This would make sense since many of these proteins export cationic substrates.
1.A.112 - The Cyclin M Mg2+ Exporter (CNNM) Family
1.C.126 - The HlyC Haemolysin (HlyC) Family